# adapter protein MecA 1/2
KEGG ortholog K16511
Symbol: mecA1_2

Functional classification:
  KEGG Orthology (KO) > Not Included in Pathway or Brite > Unclassified: genetic information processing > Protein processing

Genes in model organisms:
  Bacillus subtilis subsp. subtilis 168: mecA, ypbH

Cross-references:
  COG: COG4862

References:
  Schlothauer T et al. MecA, an adaptor protein necessary for ClpC chaperone activity. Proc Natl Acad Sci U S A 100:2306-11 (2003) doi:10.1073/pnas.0535717100
  Persuh M et al. A MecA paralog, YpbH, binds ClpC, affecting both competence and sporulation. J Bacteriol 184:2310-3 (2002) doi:10.1128/JB.184.8.2310-2313.2002
